# Rimexolone (USP/INN)
KEGG drug D05729
Also called: Vexol (TN)

## Properties
  Formula: C24H34O3
  Exact mass: 370.2508
  Mol weight: 370.52

## Efficacy
  Anti-inflammatory, Glucocorticoid receptor agonist

## Targets
  NR3C1 (GR)

## Pathways of the targets
  Neuroactive ligand-receptor interaction (hsa04080)

## Class
  Anti-inflammatory
  DG01955  Corticosteroid
  DG02068  Glucocorticoid

## Classification
  Anatomical Therapeutic Chemical (ATC) classification > H SYSTEMIC HORMONAL PREPARATIONS, EXCL. SEX HORMONES AND INSULINS > H02 CORTICOSTEROIDS FOR SYSTEMIC USE > H02A CORTICOSTEROIDS FOR SYSTEMIC USE, PLAIN > H02AB Glucocorticoids > H02AB12 Rimexolone
  Anatomical Therapeutic Chemical (ATC) classification > S SENSORY ORGANS > S01 OPHTHALMOLOGICALS > S01B ANTIINFLAMMATORY AGENTS > S01BA Corticosteroids, plain > S01BA13 Rimexolone
  Drug groups > Anti-inflammatory > DG01955  Corticosteroid > DG02068  Glucocorticoid
  Target-based classification of drugs > Nuclear receptors > Estrogen like receptors > 3-Ketosteroid receptor > NR3C1 (GR)

## Comment
  ATC code: H02AB12 S01BA13

## Cross-references
  CAS: 49697-38-3
  PubChem: 47207390
  LigandBox: D05729
  J-GLOBAL: J10.027G
